dimethylallyl-diphosphate:fumigaclavine A dimethylallyltransferase
KEGG reaction R10201

Equation
Fumigaclavine A + Dimethylallyl diphosphate <=> Fumigaclavine C + Diphosphate

Compounds
- Diphosphate (C00013, H4P2O7)
- Dimethylallyl diphosphate (C00235, C5H12O7P2)
- Fumigaclavine A (C20436, C18H22N2O2)
- Fumigaclavine C (C20438, C23H30N2O2)

Substrate-product pairs
- Fumigaclavine A / Fumigaclavine C (RC03081)

Pathways
- Indole alkaloid biosynthesis (map00901)
- Metabolic pathways (map01100)
- Biosynthesis of secondary metabolites (map01110)

Modules
- Fumigaclavine biosynthesis, chanoclavine-I aldehyde => fumigaclavine C (M00964)

Enzymes
- fumigaclavine A dimethylallyltransferase (EC 2.5.1.100)

Orthologs
- fumigaclavine A dimethylallyltransferase (FGAPT1, K14135)

Cross-references
- RHEA: 34266
